EC 2.3.1.215: anthocyanidin 3-O-glucoside 6''-O-acyltransferase

Reaction catalysed:
- an anthocyanidin 3-O-beta-D-glucoside + (E)-4-coumaroyl-CoA = an anthocyanidin 3-O-[6-O-(4-hydroxycinnamoyl)-beta-D-glucoside] + CoA + H(+)
Comments:
- Isolated from the plants Perilla frutescens and Gentiana triflora (clustered gentian).
- Acts on a range of anthocyanidin 3-O-glucosides, 3,5-di-O-glucosides and cyanidin 3-rutinoside.
- It did not act on delphinidin 3,3',7-tri-O-glucoside.
- Recombinant Perilla frutescens enzyme could utilize caffeoyl-CoA but not malonyl-CoA as alternative acyl donor.
Class: Transferases (EC 2.-.-.-) > Acyltransferases (EC 2.3.-.-) > Transferring groups other than amino-acyl groups (EC 2.3.1.-)
Rhea reactions: an anthocyanidin 3-O-beta-D-glucoside + (E)-4-coumaroyl-CoA = an anthocyanidin 3-O-[6-O-(4-hydroxycinnamoyl)-beta-D-glucoside] + CoA + H(+) (RHEA:35411)
Pathways recorded on its proteins:
- Pigment biosynthesis; anthocyanin biosynthesis (1)

Swiss-Prot proteins (1 in 1 organisms):
- Perilla frutescens (Beefsteak mint) (Perilla ocymoides): Q9MBC1
